bile acids 3-O-epimerization (MetaCyc pathway; reactions matched in BKMS-react)

- indanol dehydrogenase (EC 1.1.1.112) [Homo sapiens AKR1C1, AKR1C2]; 3alpha-hydroxy bile acid-CoA-ester 3-dehydrogenase (EC 1.1.1.395); 3alpha-hydroxysteroid 3-dehydrogenase (Si-specific) (EC 1.1.1.50); 3alpha-hydroxycholanate dehydrogenase (NAD+) (EC 1.1.1.52): chenodeoxycholic acid + NAD+ = 7alpha-hydroxy-3-oxo-5beta-cholan-24-oic acid + NADH
   note: natural substrates
   ids: MetaCyc RXN-17410; BRENDA BS187020_WOP
- 12alpha-hydroxysteroid dehydrogenase (EC 1.1.1.176); 3alpha-hydroxysteroid 3-dehydrogenase (Re-specific) (EC 1.1.1.213); 3beta-hydroxysteroid 3-dehydrogenase (EC 1.1.1.270) [Homo sapiens HSD3B1, AKR1C1, HSD17B7, DHRS11; Mus musculus Hsd3b1, Hsd3b4, Hsd3b5, Hsd17b7, Dhrs11; Saccharomyces cerevisiae S288C ERG27]; 3alpha-hydroxysteroid 3-dehydrogenase (EC 1.1.1.357) [Homo sapiens AKR1C1, AKR1C2, AKR1C3, AKR1C4]; 3alpha-hydroxy bile acid-CoA-ester 3-dehydrogenase (EC 1.1.1.395); 3alpha-hydroxysteroid 3-dehydrogenase (Si-specific) (EC 1.1.1.50); 3alpha-hydroxycholanate dehydrogenase (NAD+) (EC 1.1.1.52): cholic acid + NAD+ = 7alpha,12alpha-dihydroxy-3-oxo-5beta-cholan-24-oic acid + NADH
   note: natural substrates
   ids: MetaCyc RXN-11471; SABIO-RK 15076; BRENDA BS188316,BS230636_WOP
- 3beta-hydroxycholanate 3-dehydrogenase (NADP+) (EC 1.1.1.393): isochenodeoxycholate + NADP+ = 7alpha-hydroxy-3-oxo-5beta-cholanate + NADPH + H+
   note: natural substrates
   ids: MetaCyc RXN-17415
- 3beta-hydroxycholanate 3-dehydrogenase (NAD+) (EC 1.1.1.391): 7alpha,12alpha-dihydroxy-3-oxo-5beta-cholan-24-oic acid + NADH + H+ = 3beta,7alpha,12alpha-trihydroxy-5beta-cholan-24-oic acid + NAD+
   note: natural substrates
   ids: MetaCyc RXN-11472; BRENDA BS434570
Gene names in square brackets are Swiss-Prot proteins with that EC number.